Curated chemical-gene interactions, Comparative Toxicogenomics Database
Organism: Homo sapiens

Interactions in context:
- CAT protein results in decreased abundance of the compound (PMID 10899936)
- Pyruvic Acid inhibits the reaction [SOD1 protein mutant form promotes the reaction [cupric chloride results in increased abundance of the compound]] (PMID 15812313)
- SOD1 protein mutant form promotes the reaction [cupric chloride results in increased abundance of the compound] (PMID 15812313)

Effects on cell and tissue processes:
- 1,2-Dihydroxybenzene-3,5-Disulfonic Acid Disodium Salt inhibits the reaction [[Doxorubicin results in decreased cellular response to hydroperoxide] which results in increased abundance of the compound], in Lung, Epithelial Cells, Cell Line, Tumor (PMID 26607004)
- 1,2-Dihydroxybenzene-3,5-Disulfonic Acid Disodium Salt inhibits the reaction [[Doxorubicin results in decreased cellular response to hydroperoxide] which results in increased abundance of the compound], in Hep G2 Cells (PMID 26607004)
- 1,2-Dihydroxybenzene-3,5-Disulfonic Acid Disodium Salt inhibits the reaction [[doxorubicin-transferrin conjugate results in decreased cellular response to hydroperoxide] which results in increased abundance of the compound], in Lung, Epithelial Cells, Cell Line, Tumor (PMID 26607004)
- 1,2-Dihydroxybenzene-3,5-Disulfonic Acid Disodium Salt inhibits the reaction [[doxorubicin-transferrin conjugate results in decreased cellular response to hydroperoxide] which results in increased abundance of the compound], in Hep G2 Cells (PMID 26607004)
- [Doxorubicin results in decreased cellular response to hydroperoxide] which results in increased abundance of the compound, in Lung, Epithelial Cells, Cell Line, Tumor (PMID 26607004)
- [Doxorubicin results in decreased cellular response to hydroperoxide] which results in increased abundance of the compound, in Hep G2 Cells (PMID 26607004)
- [doxorubicin-transferrin conjugate results in decreased cellular response to hydroperoxide] which results in increased abundance of the compound, in Lung, Epithelial Cells, Cell Line, Tumor (PMID 26607004)
- [doxorubicin-transferrin conjugate results in decreased cellular response to hydroperoxide] which results in increased abundance of the compound, in Hep G2 Cells (PMID 26607004)

Compound: Peroxides (MeSH D010545)
